Left side:
- 1-cyclohexylethanamine [1-cyclohexylethanaminium]: CHEBI:195515; formula C8H18N, charge 1; SMILES CC([NH3+])C1CCCCC1
- NADP(+) [NADP(3−)]: CHEBI:58349; formula C21H25N7O17P3, charge -3; SMILES NC(=O)c1ccc[n+]([C@@H]2O[C@H](COP(=O)([O-])OP(=O)([O-])OC[C@H]3O[C@@H](n4cnc5c(N)ncnc54)[C@H](OP(=O)([O-])[O-])[C@@H]3O)[C@@H](O)[C@H]2O)c1
- H2O [water]: CHEBI:15377; formula H2O, charge 0; SMILES O
Right side:
- 1-cyclohexylethanone: CHEBI:195514; formula C8H14O, charge 0; SMILES CC(=O)C1CCCCC1
- NH4(+) [ammonium]: CHEBI:28938; formula H4N, charge 1; SMILES [NH4+]
- NADPH [NADPH(4−)]: CHEBI:57783; formula C21H26N7O17P3, charge -4; SMILES NC(=O)C1=CN([C@@H]2O[C@H](COP(=O)([O-])OP(=O)([O-])OC[C@H]3O[C@@H](n4cnc5c(N)ncnc54)[C@H](OP(=O)([O-])[O-])[C@@H]3O)[C@@H](O)[C@H]2O)C=CC1
- H(+) [hydron]: CHEBI:15378; formula H, charge 1; SMILES [H+]
Reaction SMILES (left to right): CC([NH3+])C1CCCCC1.NC(=O)C1=CC=C[N+]([C@@H]2O[C@H](COP(=O)([O-])OP(=O)([O-])OC[C@H]3O[C@@H](N4C=NC5=C4N=CN=C5N)[C@H](OP(=O)([O-])[O-])[C@@H]3O)[C@@H](O)[C@H]2O)=C1.[H]O[H]>>CC(=O)C1CCCCC1.[H][N+]([H])([H])[H].NC(=O)C1=CN([C@@H]2O[C@H](COP(=O)([O-])OP(=O)([O-])OC[C@H]3O[C@@H](N4C=NC5=C4N=CN=C5N)[C@H](OP(=O)([O-])[O-])[C@@H]3O)[C@@H](O)[C@H]2O)C=CC1.[H+]
Status: approved, chemically balanced.

These participants make up RHEA:77063: 1-cyclohexylethanamine + NADP(+) + H2O = 1-cyclohexylethanone + NH4(+) + NADPH + H(+)
Comment: Published in: Mayol, O., Bastard, K., Beloti, L., Frese, A., Turkenburg, J.P., Petit, J.L., Mariage, A., Debard, A., Pellouin, V., Perret, A., de Berardinis, V., Zaparucha, A., Grogan, G. and Vergne-Vaxelaire, C. A family of native amine dehydrogenases for the asymmetric reductive amination of ketones. Nature Catalysis 2 (2019) 324–333. DOI:10.1038/s41929-019-0249-z
